EC 6.2.1.51: 4-hydroxyphenylalkanoate adenylyltransferase FadD29 (BRENDA)
MetaCyc pathways: phenolphthiocerol biosynthesis

Protein:
- fadD29 (B2HIL4); Mycobacterium marinum, Mycobacterium marinum ATCC BAA-535 [Vergnolle 2015]
- fadD29 (P95141); Mycobacterium tuberculosis, Mycobacterium tuberculosis H37Rv [Simeone 2010]

Natural substrates and products:
- ATP + 17-(4-hydroxyphenyl)heptadecanoate -> diphosphate + 17-(4-hydroxyphenyl)heptadecanoyl adenylate; Mycobacterium tuberculosis, Mycobacterium tuberculosis H37Rv [Simeone 2010]
- ATP + 19-(4-hydroxyphenyl)nonadecanoate -> diphosphate + 19-(4-hydroxyphenyl)nonadecanoyl adenylate; Mycobacterium tuberculosis, Mycobacterium tuberculosis H37Rv [Simeone 2010]

Substrates and products:
- ATP + 17-(4-hydroxyphenyl)heptadecanoate -> diphosphate + 17-(4-hydroxyphenyl)heptadecanoyl adenylate; Mycobacterium marinum, Mycobacterium marinum ATCC BAA-535 [Vergnolle 2015]
- ATP + 19-(4-hydroxyphenyl)nonadecanoate -> diphosphate + 19-(4-hydroxyphenyl)nonadecanoyl adenylate; Mycobacterium marinum, Mycobacterium marinum ATCC BAA-535 [Vergnolle 2015]
- ATP + laurate -> diphosphate + lauroyl adenylate; Mycobacterium tuberculosis, Mycobacterium tuberculosis H37Rv [Simeone 2010]

Function:
- physiological function (FadD29 protein is not required for the production of phthiocerol and phthiodiolone dimycocerosates in Mycobacterium tuberculosis. The protein is involved in the biosynthesis of phenolic glycolipids. During the formation of the phenolphthiocerol chain, FadD22 catalyzes the activation of 4-hydroxybenoic acid and its subsequent transfer onto polyketide synthase PKS15, to yield 4-hydroxyphenylalkanoate. This latter lipid is then activated by FadD29); Mycobacterium tuberculosis [Simeone 2010]
- physiological function (the transfer of the iterative biosynthetic intermediates (4-hydroxyphenylalkanoates) synthesized by the polyketide synthase Pks15/1 to the noniterative polyketide synthase PpsA for acyl chain extension is dependent on 4-hydroxyphenylalkanoyl-AMP ligase FadD29); Mycobacterium marinum [Vergnolle 2015]

Names used:
- fadD29; Mycobacterium tuberculosis [Simeone 2010]

References:
[Simeone 2010] Simeone, R.; Leger, M.; Constant, P.; Malaga, W.; Marrakchi, H.; Daffe, M.; Guilhot, C.; Chalut, C. Delineation of the roles of FadD22, FadD26 and FadD29 in the biosynthesis of phthiocerol dimycocerosates and related compounds in Mycobacterium tuberculosis (2010), FEBS J., 277, 2715-2725.
[Vergnolle 2015] Vergnolle, O.; Chavadi, S.S.; Edupuganti, U.R.; Mohandas, P.; Chan, C.; Zeng, J.; Kopylov, M.; Angelo, N.G.; Warren, J.D.; Soll, C.E.; Quadri, L.E. Biosynthesis of cell envelope-associated phenolic glycolipids in Mycobacterium marinum (2015), J. Bacteriol., 197, 1040-1050.